NrdR regulon
Lactobacillus reuteri JCM 1112, RegPrecise 3

Biological process: Deoxyribonucleotide biosynthesis
Effector: Deoxyribonucleotides
Regulator family: NrdR
Regulator locus tag: LAR_1178
Regulog: NrdR - Lactobacillaceae
Regulator type: Transcription factor
Regulation mode: repressor
Size: 7 genes in 4 operons
Method: comparative genomics reconstruction; positions are relative to the first gene's start codon

Regulated operons:
Operon nrdD-nrdG
  Site: CCACAACATATAGTGT at -92 (score 5.3)
  nrdD (LAR_1249): Ribonucleotide reductase of class III (anaerobic), large subunit (EC 1.17.4.2)
  nrdG (LAR_1248): Ribonucleotide reductase of class III (anaerobic), activating protein (EC 1.97.1.4)
Operon pnuN
  Sites: CCACAATATCTTGTGT at -72 (score 5.6); GCACAACATATAGTAG at -30 (score 4.9)
  pnuN (LAR_1670): NrdR-regulated deoxyribonucleotide transporter, PnuC-like
Operon nrdH-nrdE-nrdF
  Site: GTACTATATATTGTGT at -115 (score 5.6)
  nrdH (LAR_0313): Glutaredoxin-like protein NrdH
  nrdE (LAR_0312): Ribonucleotide reductase of class Ib (aerobic), alpha subunit (EC 1.17.4.1)
  nrdF (LAR_0311): Ribonucleotide reductase of class Ib (aerobic), beta subunit (EC 1.17.4.1)
Operon dgk2
  Sites: CCACCAAATATTGTAA at -88 (score 4.4); CCACAATATTTTGTAG at -56 (score 5)
  dgk2 (LAR_1221): Deoxyadenosine kinase (EC 2.7.1.76) / Deoxyguanosine kinase (EC 2.7.1.113)
